Crocetin dialdehyde (cpd20977) in ModelSEED biochemistry

formula C20H24O2, charge 0, mass 296.0; SMILES C/C(C=O)=C\C=C\C(C)=C\C=C\C=C(C)\C=C\C=C(/C)C=O; InChIKey YHCIKUXPWFLCFN-QHUUTLAPSA-N

Synonyms: (2E,4E,6E,8E,10E,12E,14E)-2,6,11,15-tetramethylhexadeca-2,4,6,8,10,12,14-heptaenedial; 2,6,11,15-tetramethylhexadeca-2,4,6,8,10,12,14-septene-1,16-dial; 8',8-diapocarotene-8',8-dial; Crocetindial

KEGG C19730; MetaCyc CPD-21154, CPD-8660; ChEBI 53166

Formed in:
- 2 O2 + Zeaxanthin => Crocetin dialdehyde + 2 (3S)-3-Hydroxycyclocitral (rxn16445, EC 1.13.11.84, 1.14.99.42)
- NADP + neoabietadiene-diol <=> NADPH + 7 H+ + Crocetin dialdehyde (rxn36216, EC 1.1.1.71)
- NAD + neoabietadiene-diol <=> NADH + 7 H+ + Crocetin dialdehyde (rxn36217, EC 1.1.1.71)
- NADP + palustradiene-diol <=> NADPH + 7 H+ + Crocetin dialdehyde (rxn36218, EC 1.1.1.71)
- NAD + palustradiene-diol <=> NADH + 7 H+ + Crocetin dialdehyde (rxn36219, EC 1.1.1.71)
- NADP + isopimara-7,15-diene-diol <=> NADPH + 7 H+ + Crocetin dialdehyde (rxn36222, EC 1.1.1.71)
- NAD + isopimara-7,15-diene-diol <=> NADH + 7 H+ + Crocetin dialdehyde (rxn36223, EC 1.1.1.71)
- NADPH + lesquerolate => H2O + NADP + 12 H+ + Crocetin dialdehyde (rxn36412, EC 1.2.1.5)
- NADH + lesquerolate => H2O + NAD + 12 H+ + Crocetin dialdehyde (rxn36413, EC 1.2.1.5)
- O2 + 3beta-hydroxy-8'-apo-beta-carotenal => Crocetin dialdehyde + (3S)-3-Hydroxycyclocitral (rxn42327)
Consumed in:
- 2 H2O + Crocetin dialdehyde + Acceptor <=> 4 H+ + Crocetin + Donor-H2 (rxn24944, EC 1.2.99.3)
- NADPH + 7 H+ + Crocetin dialdehyde => NADP + abietadiene-diol (rxn36212, EC 1.1.1.71)
- NADH + 7 H+ + Crocetin dialdehyde => NAD + abietadiene-diol (rxn36213, EC 1.1.1.71)
- NADPH + 7 H+ + Crocetin dialdehyde => NADP + levopiramadiene-diol (rxn36214, EC 1.1.1.71)
- NADH + 7 H+ + Crocetin dialdehyde => NAD + levopiramadiene-diol (rxn36215, EC 1.1.1.71)
- NADPH + 5 H+ + Crocetin dialdehyde => NADP + dehydroabietadiene-diol (rxn36220, EC 1.1.1.71)
- NADH + 5 H+ + Crocetin dialdehyde => NAD + dehydroabietadiene-diol (rxn36221, EC 1.1.1.71)
- 2 H2O + Crocetin dialdehyde + 2 Acceptor <=> 2 H+ + Crocetin + 2 Donor-H2 (rxn44745)